L-threonine degradation II (MetaCyc pathway; reactions matched in BKMS-react)

1. L-threonine + NAD+ = L-2-amino-3-oxobutanoate + NADH + H+
   enzyme: L-threonine 3-dehydrogenase (EC 1.1.1.103) [Mus musculus Tdh; Escherichia coli K-12 yiaY, tdh; Bacillus subtilis subsp. subtilis str. 168 tdh]
   note: natural substrates
   ids: KEGG R01465; MetaCyc THREODEHYD-RXN; SABIO-RK 1641; BRENDA BR29169
2. acetyl-CoA + glycine = CoA + L-2-amino-3-oxobutanoate
   enzyme: glycine C-acetyltransferase (EC 2.3.1.29) [Homo sapiens GCAT; Mus musculus Gcat; Escherichia coli K-12 kbl]
   note: natural substrates
   ids: KEGG R00371; MetaCyc AKBLIG-RXN; SABIO-RK 838; BRENDA BR44028
Gene names in square brackets are Swiss-Prot proteins with that EC number.